Reaction: 1,2-Diacyl-sn-glycerol(18:0/22:6(4Z,7Z,10Z,13Z,16Z,19Z)) (MNXM1091540) + CDP-ethanolamine (MNXM1103456) = Phosphatidylethanolamine(18:0/22:6(4Z,7Z,10Z,13Z,16Z,19Z)) (MNXM1093874) + CMP (MNXM1103302)
Not balanced or not checked.
Compounds:
- 1,2-Diacyl-sn-glycerol(18:0/22:6(4Z,7Z,10Z,13Z,16Z,19Z)) (MNXM1091540; biggM:12dgr180226n3)
- CDP-ethanolamine (MNXM1103456; chebi:57876), C11H19N4O11P2, charge -1, SMILES NC1=NC(=O)N([C@@H]2O[C@H](COP(=O)([O-])OP(=O)([O-])OCC[NH3+])[C@@H](O)[C@H]2O)C=C1
- Phosphatidylethanolamine(18:0/22:6(4Z,7Z,10Z,13Z,16Z,19Z)) (MNXM1093874; biggM:pe180226n3)
- CMP (MNXM1103302; chebi:60377), C9H12N3O8P, charge -2, SMILES NC1=NC(=O)N([C@@H]2O[C@H](COP(=O)([O-])[O-])[C@@H](O)[C@H]2O)C=C1

The same reaction in each source database:
- BiGG: CMP C9H12N3O8P + H+ + Phosphatidylethanolamine(18:0/22:6(4Z,7Z,10Z,13Z,16Z,19Z)) = CDPethanolamine C11H19N4O11P2 + 1,2-Diacyl-sn-glycerol(18:0/22:6(4Z,7Z,10Z,13Z,16Z,19Z))

Names: CDP-ethanolamine: diacylglycerol ethanolamine phosphotransferase (18:0/22:6(4Z,7Z,10Z,13Z,16Z,19Z))

Source identifiers: BiGG ETHAPT_STC_DHA_c
MetaNetX MNXR156276
